Reaction: L-valine:tRNAVal ligase (AMP-forming)
KEGG reaction R03665

Equation:
ATP + L-Valine + tRNA(Val) <=> AMP + Diphosphate + L-Valyl-tRNA(Val)

Compounds:
  ATP (C00002, C10H16N5O13P3)
  Diphosphate (C00013, H4P2O7)
  AMP (C00020, C10H14N5O7P)
  L-Valine (C00183, C5H11NO2)
  tRNA(Val) (C01653)
  L-Valyl-tRNA(Val) (C02554, C20H30N6O11PR(C5H8O6PR)n)

Substrate-product pairs:
  tRNA(Val) / L-Valyl-tRNA(Val) (RC00055)
  L-Valine / L-Valyl-tRNA(Val) (RC00523)

Pathways:
  Aminoacyl-tRNA biosynthesis (map00970)

Enzymes:
  valine---tRNA ligase (EC 6.1.1.9)

Orthologs:
  valyl-tRNA synthetase (VARS, valS, K01873): human VARS2, VARS1; budding yeast VAS1; Arabidopsis TWN2, AT1G27160, EMB2247; E. coli valS

Cross-references:
  RHEA: 10707
